Znrf1 (MGI:MGI:2177308)
Organism: Mus musculus
Type: Gene Ontology causal activity model

Annotated activities:
- Znrf1 has ubiquitin protein ligase activity; input Akt1 [direct assay: PMID 22057101]
- Znrf1 has ubiquitin protein ligase activity [sequence orthology: PMID 22797923]
Other statements:
- Znrf1 (located in cytosol) [sequence orthology: PMID 22797923]
- Znrf1 (located in membrane) [sequence orthology: PMID 22797923]